Pathway figure: Mechanism underlying the gedunin-mediated inhibition of C
Paper: Gedunin Mitigates Cutibacterium acnes-Induced Skin Inflammation by Inhibiting the NF-κB Pathway. Ju Kyoung Sim, et al. Pharmaceuticals (Basel). 2025 Jan;18(1). PMC11768371, F7
Text mining of the figure suggests these Homo sapiens genes: TLR2, MYD88, NLRP3

Caption: Schematic representation of the mechanism underlying the gedunin-mediated inhibition of C. acnes-associated inflammatory signaling pathways. C. acnes stimulates TLR2, leading to the recruitment of MyD88 and the activation of NF-κB. Activated NF-κB translocates to the nucleus, promoting the transcription of pro-IL-1β. In the presence of signals such as ATP or Nigericin (NIG), the NLRP3 inflammasome is activated, resulting in the cleavage of pro-IL-1β to mature IL-1β by caspase-1. IL-1β then contributes to skin inflammation. The red symbols in the figure represent inhibition by Gedunin, which blocks both the activation of NF-κB and NLRP3 inflammasome assembly, thereby suppressing the production of IL-1β and preventing inflammation
